Pathway figure: Neuroarchitecture of Aminergic Systems in the Larval Ventral Ganglion of Drosophila melanogaster
Paper: Neuroarchitecture of Aminergic Systems in the Larval Ventral Ganglion of Drosophila melanogaster . Matthias Vömel, et al. PLoS One. 2008;3(3):e1848. PMC2268740, Figure 1
Possible Homo sapiens genes, matched automatically to the figure's text: TRH, DDC, TH

Caption: The amino acid tryptophan is the starting point for the synthesis of 5-hydroxytryptamine (5-HT, serotonin), whereas tyrosine is the source for dopamine as well as tyramine and octopamine. An alternative pathway (dotted arrow) via DADH may exist that permits the synthesis of tyramine from dopamine. DADH: dopamine dehydroxylase; DDC: DOPA decarboxylase; TβH: tyramine β-hydroxylase; TDC: tyrosine decarboxylase; TH: tyrosine hydroxylase; TRH: tryptophan hydroxylase.
